MNXR156634: EX M03131

Reaction: V3(Neuac)2-Gb5Cer ((Gal)3 (GalNAc)1 (Glc)1 (Neu5Ac)2 (Cer)1) (MNXM1092284) [side 1] = V3(Neuac)2-Gb5Cer ((Gal)3 (GalNAc)1 (Glc)1 (Neu5Ac)2 (Cer)1) (MNXM1092284) [side 2]
Mass and charge balanced. Transport between compartments.
Compounds:
- V3(Neuac)2-Gb5Cer ((Gal)3 (GalNAc)1 (Glc)1 (Neu5Ac)2 (Cer)1) (MNXM1092284; biggM:M03131)

The same reaction in each source database:
- BiGG EX_M03131_e (EX M03131): V3(Neuac)2-Gb5Cer ((Gal)3 (GalNAc)1 (Glc)1 (Neu5Ac)2 (Cer)1) [model boundary] = V3(Neuac)2-Gb5Cer ((Gal)3 (GalNAc)1 (Glc)1 (Neu5Ac)2 (Cer)1) [extracellular]
- BiGG HMR_9647 (HMR 9647): V3(Neuac)2-Gb5Cer ((Gal)3 (GalNAc)1 (Glc)1 (Neu5Ac)2 (Cer)1) [extracellular] = V3(Neuac)2-Gb5Cer ((Gal)3 (GalNAc)1 (Glc)1 (Neu5Ac)2 (Cer)1) [cytosol]
